ADP-L-glycero-beta-D-manno-heptose biosynthesis in Aliarcobacter butzleri (strain RM4018) (Arcobacter butzleri)

Class: Nucleotide-sugar biosynthesis

Sub-pathway: ADP-L-glycero-beta-D-manno-heptose from D-glycero-beta-D-manno-heptose 7-phosphate
Step 1 of 4: Bifunctional protein HldE, gene hldE (Abu_1797), UniProt A8EVR4, EC 2.7.1.167, 2.7.7.70
  D-glycero-beta-D-manno-heptose 7-phosphate + ATP = D-glycero-beta-D-manno-heptose 1,7-bisphosphate + ADP + H(+) [RHEA:27473]
  D-glycero-beta-D-manno-heptose 1-phosphate + ATP + H(+) = ADP-D-glycero-beta-D-manno-heptose + diphosphate [RHEA:27465]
  Function: Catalyzes the phosphorylation of D-glycero-D-manno-heptose 7-phosphate at the C-1 position to selectively form D-glycero-beta-D-manno-heptose-1,7-bisphosphate.
  Function: Catalyzes the ADP transfer from ATP to D-glycero-beta-D-manno-heptose 1-phosphate, yielding ADP-D-glycero-beta-D-manno-heptose.
  Evidence for the pathway: by sequence model
Step 3 of 4: Bifunctional protein HldE, gene hldE (Abu_1797), UniProt A8EVR4, EC 2.7.1.167, 2.7.7.70
  D-glycero-beta-D-manno-heptose 7-phosphate + ATP = D-glycero-beta-D-manno-heptose 1,7-bisphosphate + ADP + H(+) [RHEA:27473]
  D-glycero-beta-D-manno-heptose 1-phosphate + ATP + H(+) = ADP-D-glycero-beta-D-manno-heptose + diphosphate [RHEA:27465]
  Function: Catalyzes the phosphorylation of D-glycero-D-manno-heptose 7-phosphate at the C-1 position to selectively form D-glycero-beta-D-manno-heptose-1,7-bisphosphate.
  Function: Catalyzes the ADP transfer from ATP to D-glycero-beta-D-manno-heptose 1-phosphate, yielding ADP-D-glycero-beta-D-manno-heptose.
  Evidence for the pathway: by sequence model
